Organism: Staphylococcaceae
Source: RegPrecise 3
Regulator type: Transcription factor
Regulation mode: repressor
Genomes: Staphylococcus aureus subsp. aureus N315 (5 genes); Staphylococcus epidermidis ATCC 12228 (5 genes); Staphylococcus haemolyticus JCSC1435 (3 genes); Staphylococcus saprophyticus subsp. saprophyticus ATCC 15305 (5 genes); Staphylococcus carnosus subsp. carnosus TM300 (5 genes); Macrococcus caseolyticus JCSC5402 (5 genes); Staphylococcus capitis SK14 (5 genes)
Most common sites: ACACAGAATATAGTAT, ACACTATATATAGTGT, ATACTATATATAGTGG, ACACAATATATAGGAA, ACACATAATATAGTGT, ACACAATATCTTGTGT

Regulated gene orthologs, most conserved first:
- nrdI (NrdI protein involved in ribonucleotide reduction): 7 of 7 genomes (SA0685, SE0512, SH2163, SSP1987, Sca_0378, MCCL_0482, STACA0001_0298)
- nrdE (ribonucleotide-diphosphate reductase alpha subunit): 7 of 7 genomes (SA0686, SE0513, SH2162, SSP1986, Sca_0379, MCCL_0483, STACA0001_0297)
- nrdF (ribonucleotide-diphosphate reductase beta subunit): 7 of 7 genomes (SA0687, SE0514, SH2161, SSP1985, Sca_0380, MCCL_0484, STACA0001_0296)
- nrdD (anaerobic ribonucleoside-triphosphate reductase): 6 of 7 genomes (SA2410, SE2172, SSP0144, Sca_1845, MCCL_1815, STACA0001_1801)
- nrdG (anaerobic ribonucleoside-triphosphate reductase activating protein): 6 of 7 genomes (SA2409, SE2171, SSP0145, Sca_1844, MCCL_1816, STACA0001_1800)

Regulog: NrdR - Staphylococcaceae
Biological process: Deoxyribonucleotide biosynthesis
Effector: Deoxyribonucleotides
Regulator family: NrdR
